MNXR184290: reaction in the MetaNetX namespace

Reaction: L-glutamyl 5-phosphate (MNXM1280) = H(+) (MNXM1) + 5-oxo-L-proline (MNXM722719) + phosphate (MNXM9)
Mass and charge balanced.
Compounds:
- L-glutamyl 5-phosphate (MNXM1280; chebi:58274), C5H8NO7P, charge -2, SMILES [NH3+][C@@H](CCC(=O)OP(=O)([O-])[O-])C(=O)[O-]
- H(+) (MNXM1; mnx:PROTON), H, charge 1, SMILES [H+]
- 5-oxo-L-proline (MNXM722719; chebi:58402), C5H6NO3, charge -1, SMILES O=C1CC[C@@H](C(=O)[O-])N1
- phosphate (MNXM9; chebi:43474), HO4P, charge -2, SMILES [H]OP(=O)([O-])[O-]

The same reaction in each source database:
- MetaCyc RXN-19022: gamma-L-glutamyl 5-phosphate => 5-oxo-L-proline + phosphate + H+
- ModelSEED rxn41871: L-Glutamyl 5-phosphate = Phosphate + H+ + 5-Oxoproline
